Organism: Streptococcus agalactiae serotype Ia (strain ATCC 27591 / A909 / CDC SS700)

Sub-pathway: D-glyceraldehyde 3-phosphate and acetaldehyde from 2-deoxy-alpha-D-ribose 1-phosphate
Step 1 of 2: Phosphopentomutase 1, gene deoB1 (SAK_1269), UniProt Q3K0S1, EC 5.4.2.7
  2-deoxy-alpha-D-ribose 1-phosphate = 2-deoxy-D-ribose 5-phosphate [RHEA:27658]
  alpha-D-ribose 1-phosphate = D-ribose 5-phosphate [RHEA:18793]
  Cofactors: Mn(2+)
  Location: Cytoplasm
  Function: Isomerase that catalyzes the conversion of deoxy-ribose 1-phosphate (dRib-1-P) and ribose 1-phosphate (Rib-1-P) to deoxy-ribose 5-phosphate (dRib-5-P) and ribose 5-phosphate (Rib-5-P), respectively.
  Evidence for the pathway: by sequence model
Step 1 of 2: Phosphopentomutase 2, gene deoB2 (SAK_2008), UniProt Q3JYQ5, EC 5.4.2.7
  2-deoxy-alpha-D-ribose 1-phosphate = 2-deoxy-D-ribose 5-phosphate [RHEA:27658]
  alpha-D-ribose 1-phosphate = D-ribose 5-phosphate [RHEA:18793]
  Cofactors: Mn(2+)
  Location: Cytoplasm
  Evidence for the pathway: by sequence model
Step 2 of 2: Deoxyribose-phosphate aldolase, gene deoC (SAK_2009), UniProt Q3JYQ4, EC 4.1.2.4
  2-deoxy-D-ribose 5-phosphate = D-glyceraldehyde 3-phosphate + acetaldehyde [RHEA:12821]
  Location: Cytoplasm
  Function: Catalyzes a reversible aldol reaction between acetaldehyde and D-glyceraldehyde 3-phosphate to generate 2-deoxy-D-ribose 5-phosphate.
  Evidence for the pathway: by sequence model

Pathway: 2-deoxy-D-ribose 1-phosphate degradation (carbohydrate degradation) in Streptococcus agalactiae serotype Ia (strain ATCC 27591 / A909 / CDC SS700).
